Reaction: H2O + O2 + Purine nucleoside <-> H2O2 + 7,9-Dihydropurin-8-one ribonucleoside (SABIO-RK)
MetaNetX Reaction: MNXR130884

Bos taurus: xanthine oxidase (EC 1.17.3.2), XDH (P80457). Source: Xanthine oxidase from human liver: purification and characterization (PMID 3010873).
  O2 + Purine nucleoside + H2O => 7,9-Dihydropurin-8-one ribonucleoside + H2O2; tissue milk; rate law Michaelis-Menten; pH 6.8, 37 °C; Km(Purine nucleoside) 0.0042 ± 0.00055 M, Vmax 2.1e-05 ± 1.05e-06 mol s^-1 g^-1
Homo sapiens: xanthine oxidase (EC 1.17.3.2), XDH (P47989). Source: Xanthine oxidase from human liver: purification and characterization (PMID 3010873).
  Purine nucleoside + O2 + H2O => H2O2 + 7,9-Dihydropurin-8-one ribonucleoside; tissue liver; rate law Michaelis-Menten; pH 6.8, 37 °C; Km(Purine nucleoside) 0.00048 M, Vmax 1.05e-05 ± 5.333e-07 mol s^-1 g^-1